Mrps31 (MGI:MGI:1913153)
Organism: Mus musculus
Type: Gene Ontology causal activity model

Other statements:
- Mrps31 (located in mitochondrion (part of brain)) [high throughput direct assay: PMID 14651853]
- Mrps31 (located in mitochondrion (part of heart)) [high throughput direct assay: PMID 14651853]
- Mrps31 (located in mitochondrion (part of liver)) [high throughput direct assay: PMID 14651853]
- Mrps31 (located in mitochondrion (part of metanephros)) [high throughput direct assay: PMID 14651853]
- Mrps31 (located in mitochondrion) [high throughput direct assay: PMID 18614015]